Target: PDGFRA+PDGFRB
Organism: Homo sapiens
Identifier: complex of P09619_P16234

Regulation collected from pathway and interaction resources:
- Signalling regulators without a cited paper, each acts on PDGFRA+PDGFRB: PDGFB, PDGFD [CellPhoneDB]

Intercellular roles and location: adhesion, cell adhesion, cell surface, extracellular, intracellular, plasma membrane, plasma membrane transmembrane, receptor, transmembrane